Stepwise participation of HGF/MET signaling in MMP development
Stepwise participation of HGF/MET signaling in the development of migratory muscle precursors during vertebrate evolution. Noritaka Adachi, et al. Zoological Lett. 2018;4:18. PMC6004694, F5

Stepwise participation of HGF/MET signaling in MMP development. A vertebrate phylogeny and a hypothetical scenario of the participation of HGF/MET signaling in MMPs. A stem osteichthyan acquired Met expressions in MMPs and Hgf expressions in fin buds, and established the delamination (and possibly the migration) of fin MMPs by HGF/MET signaling. A mouse ancestor gained Hgf expressions in the migration route of HBM and evolved HGF/MET signal pathway in HBM development. HBM, hypobranchial muscle

Automatic matches of the figure's words to Homo sapiens gene names (unchecked): HBM, HGF, MET
